A KEGG ortholog group

This ortholog is prefoldin subunit 2.
KEGG ortholog K09549
Symbol: PFDN2

[Genes in model organisms]
  Homo sapiens (human): PFDN2
  Mus musculus (house mouse): Pfdn2
  Drosophila melanogaster (fruit fly): Pfdn2
  Caenorhabditis elegans (nematode): pfd-2
  Saccharomyces cerevisiae (budding yeast): GIM4
  Arabidopsis thaliana (thale cress): PDF2
  Rattus norvegicus (rat): Pfdn2
  Schizosaccharomyces pombe (fission yeast): pfd2
  Oryza sativa japonica (Japanese rice): 4350745, 4352232
